# GNGT1
Type: protein
Organism: Homo sapiens
Identifier: P63211
Protein name: Guanine nucleotide-binding protein G(T) subunit gamma-T1

Curated causal relations that act on it:
- FZD3 (Frizzled-3) up-regulates GNGT1 by binding.
  Evidence (PMID 17251915; Homo sapiens): In the non-canonical wnt signalling pathway, frizzled uses galphaq or galphai and gbetagamma dimers to activate phospholipase c (plc), resulting in protein kinase c (pkc) activation and calcium mobilization that regulates the transcription factor nfat.
- SMO (Protein smoothened) up-regulates GNGT1 by binding.
  Evidence (PMID 16885213; Homo sapiens): Consistent with its predicted topology, smo couples to a specific family of inhibitory g protein (gis) to regulate hh signaling.